# The ATP Exporter (ATP-E) Family (TC 9.A.6)

Transporter Classification Database family. Class 9: Incompletely Characterized Transport Systems; subclass 9.A: Recognized transporters of unknown biochemical mechanism.

External nucleotides in eukaryotes are signalling molecules interacting with two families of purinergic receptors in animals, P2Y (G protein coupled) and P2X (TC #1.A.7). The former proteins (P2Y1 and P2Y2-like mitochondrial receptor in humans) regulate mitochondrial Ca2+ transport (Belous et al., 2006). ATP can be released by more than one mechanism (1) by exocytosis and (2) possibly by ATP channels regulated by tyrosine and Rho kinases. ATP release can be constitutive or mechanically induced, but it is not known which is mediated by vesicular fusion or by direct movement of ATP across the membrane.

In the ER and Golgi, ATP:ADP exchange processes have been characterized. The Mcd4 protein of Saccharomyces cerevisiae (Maneesri et al., 2005) has been implicated in ATP release from the cell cytoplasm into the Golgi and endoplasmic reticulum lumen as well as the extracellular medium (Zhong et al., 2003). Mcd4-mediated ATP release occurs through the membrane-trafficking pathway initiated by ATP uptake into the Golgi. Both the uptake and release proved to depend on the activity of the vacuolar ATPase.

Homologues of Mcd4 are found in animals, fungi and plants, and possibly just one full length homologue is found in each organism, including those with fully sequenced genomes. The proteins have an N-terminal TMS, a hydrophilic domain of about 450 residues, and a second transmembrane domain. Mcd4 is required for GPI anchor synthesis. In animals, the homologues are called phosphatidyl inositol glycans, class N. They are usually between 800 and 920 residues in length.

The proposed transport reaction catalyzed by Mcd4 is:

ATP (in) → ATP (out)